MNXR163563: L-glutamate:FMN aminotransferase (oxidizing, decarboxylating)

Reaction: 3 Reduced acceptor (MNXM1102419) + 8-amino-8-demethylriboflavin 5'-phosphate (MNXM1364563) + 2-oxoglutarate (MNXM1368744) + CO2 (MNXM13) = FMN (MNXM1364147) + O2 (MNXM735438) + L-glutamate (MNXM741173) + 3 Acceptor (MNXM8975) + H2O (WATER)
Not balanced or not checked.
EC numbers: 2.6.1.114 (8-demethyl-8-aminoriboflavin-5'-phosphate synthase)

The same reaction in each source database:
- KEGG R11960 (L-glutamate:FMN aminotransferase (oxidizing, decarboxylating)): L-Glutamate + FMN + Oxygen + H2O + 3 Acceptor <=> 2-Oxoglutarate + 8-Amino-8-demethylriboflavin 5'-phosphate + CO2 + 3 Reduced acceptor
